Malonyl-CoA biosynthesis in Methylorubrum extorquens (strain ATCC 14718 / DSM 1338 / JCM 2805 / NCIMB 9133 / AM1) (Methylobacterium extorquens)

Class: Lipid metabolism

Sub-pathway: malonyl-CoA from acetyl-CoA
Step 1 of 1: Acetyl-coenzyme A carboxylase carboxyl transferase subunit beta, gene accD (MexAM1_META1p4889), UniProt C5ASN5, EC 2.1.3.15
  N(6)-carboxybiotinyl-L-lysyl-[protein] + acetyl-CoA = N(6)-biotinyl-L-lysyl-[protein] + malonyl-CoA [RHEA:54728]
  Location: Cytoplasm
  Function: Component of the acetyl coenzyme A carboxylase (ACC) complex. Biotin carboxylase (BC) catalyzes the carboxylation of biotin on its carrier protein (BCCP) and then the CO(2) group is transferred by the transcarboxylase to acetyl-CoA to form malonyl-CoA.
  Evidence for the pathway: by sequence model
